# hsa-miR-4504

Organism: Homo sapiens
Source: DIANA-TarBase

Experimentally supported targets (3):
- CBX5 (chromobox 5)
- DUSP22 (dual specificity phosphatase 22)
- SLC16A6 (solute carrier family 16 member 6)
